Members of one enzyme class:

- methylaspartate mutase. (2S,3S)-3-methyl-L-aspartate = L-glutamate
- methylmalonyl-CoA mutase. (R)-methylmalonyl-CoA = succinyl-CoA
- 2-acetolactate mutase. 2-acetolactate = 3-hydroxy-3-methyl-2-oxobutanoate
- 2-methyleneglutarate mutase. 2-methyleneglutarate = 2-methylene-3-methylsuccinate
- chorismate mutase. chorismate = prephenate
- Transferred entry: 5.4.4.2 (isochorismate synthase)
- lanosterol synthase. (S)-2,3-epoxysqualene = lanosterol
- cycloartenol synthase. (S)-2,3-epoxysqualene = cycloartenol
- UDP-galactopyranose mutase. UDP-alpha-D-galactose = UDP-alpha-D-galactofuranose
- Transferred entry: 5.4.99.11 (isomaltulose synthase)
- isomaltulose synthase. sucrose = 6-O-alpha-D-glucopyranosyl-D-fructose
- tRNA pseudouridine(38-40) synthase. uridine(38/39/40) in tRNA = pseudouridine(38/39/40) in tRNA
- isobutyryl-CoA mutase. 2-methylpropanoyl-CoA = butanoyl-CoA
- 4-carboxymethyl-4-methylbutenolide mutase. 4-methylmuconolactone = 3-methylmuconolactone
- (1->4)-alpha-D-glucan 1-alpha-D-glucosylmutase. 4-[(1->4)-alpha-D-glucosyl](n-1)-D-glucose = 1-[(1->4)-alpha-D-glucosyl](n-1)-alpha-D-glucose
- maltose alpha-D-glucosyltransferase. D-maltose = alpha,alpha-trehalose
- squalene--hopene cyclase. squalene = hop-22(29)-ene
- 5-(carboxyamino)imidazole ribonucleotide mutase. 5-carboxyamino-1-(5-phospho-D-ribosyl)imidazole + H(+) = 5-amino-1-(5-phospho-D-ribosyl)imidazole-4-carboxylate
- 16S rRNA pseudouridine(516) synthase. uridine(516) in 16S rRNA = pseudouridine(516) in 16S rRNA
- 23S rRNA pseudouridine(2457) synthase. uridine(2457) in 23S rRNA = pseudouridine(2457) in 23S rRNA
- 23S rRNA pseudouridine(2604) synthase. uridine(2604) in 23S rRNA = pseudouridine(2604) in 23S rRNA
- 23S rRNA pseudouridine(2605) synthase. uridine(2605) in 23S rRNA = pseudouridine(2605) in 23S rRNA
- 23S rRNA pseudouridine(1911/1915/1917) synthase. uridine(1911/1915/1917) in 23S rRNA = pseudouridine(1911/1915/1917) in 23S rRNA
- 23S rRNA pseudouridine(955/2504/2580) synthase. uridine(955/2504/2580) in 23S rRNA = pseudouridine(955/2504/2580) in 23S rRNA
- tRNA pseudouridine(55) synthase. uridine(55) in tRNA = pseudouridine(55) in tRNA
- tRNA pseudouridine(65) synthase. uridine(65) in tRNA = pseudouridine(65) in tRNA
- tRNA pseudouridine(13) synthase. uridine(13) in tRNA = pseudouridine(13) in tRNA
- tRNA pseudouridine(32) synthase. uridine(32) in tRNA = pseudouridine(32) in tRNA
- 23S rRNA pseudouridine(746) synthase. uridine(746) in 23S rRNA = pseudouridine(746) in 23S rRNA
- UDP-arabinopyranose mutase. UDP-beta-L-arabinofuranose = UDP-beta-L-arabinopyranose
- thalianol synthase. (S)-2,3-epoxysqualene = thalianol
- protostadienol synthase. (S)-2,3-epoxysqualene = (17Z)-protosta-17(20),24-dien-3beta-ol
- cucurbitadienol synthase. (S)-2,3-epoxysqualene = cucurbitadienol
- germanicol synthase. (S)-2,3-epoxysqualene = germanicol
- taraxerol synthase. (S)-2,3-epoxysqualene = taraxerol
- isomultiflorenol synthase. (S)-2,3-epoxysqualene = isomultiflorenol
- dammaradiene synthase. squalene = dammara-20,24-diene
- camelliol C synthase. (S)-2,3-epoxysqualene = camelliol C
- beta-amyrin synthase. (S)-2,3-epoxysqualene = beta-amyrin
- alpha-amyrin synthase. (S)-2,3-epoxysqualene = alpha-amyrin
- lupeol synthase. (S)-2,3-epoxysqualene = lupeol
- tRNA pseudouridine(31) synthase. uridine(31) in tRNA = pseudouridine(31) in tRNA
- 21S rRNA pseudouridine(2819) synthase. uridine(2819) in 21S rRNA = pseudouridine(2819) in 21S rRNA
- mitochondrial tRNA pseudouridine(27/28) synthase. uridine(27/28) in mitochondrial tRNA = pseudouridine(27/28) in mitochondrial tRNA
- tRNA pseudouridine(38/39) synthase. uridine(38/39) in tRNA = pseudouridine(38/39) in tRNA
- shionone synthase. (S)-2,3-epoxysqualene = shionone
- parkeol synthase. (S)-2,3-epoxysqualene = parkeol
- achilleol B synthase. (S)-2,3-epoxysqualene = achilleol B
- glutinol synthase. (S)-2,3-epoxysqualene = glutinol
- friedelin synthase. (S)-2,3-epoxysqualene = friedelin
- baccharis oxide synthase. (S)-2,3-epoxysqualene = baccharis oxide
- alpha-seco-amyrin synthase. (S)-2,3-epoxysqualene = alpha-seco-amyrin
- marneral synthase. (S)-2,3-epoxysqualene = marneral
- beta-seco-amyrin synthase. (S)-2,3-epoxysqualene = beta-seco-amyrin
- delta-amyrin synthase. (S)-2,3-epoxysqualene = delta-amyrin
- tirucalladienol synthase. (S)-2,3-epoxysqualene = tirucalla-7,24-dien-3beta-ol
- baruol synthase. (S)-2,3-epoxysqualene = baruol
- methylornithine synthase. L-lysine = (3R)-3-methyl-D-ornithine
- dTDP-fucopyranose mutase. dTDP-alpha-D-fucose = dTDP-alpha-D-fucofuranose
- cobalt-precorrin-8 methylmutase. Co-precorrin-8X = cob(II)yrinate
- precorrin-8X methylmutase. precorrin-8X + 3 H(+) = hydrogenobyrinate
- D-ribose pyranase. beta-D-ribopyranose = beta-D-ribofuranose
- ethylmalonyl-CoA mutase. (2R)-ethylmalonyl-CoA = (2S)-methylsuccinyl-CoA
- 2-hydroxyisobutanoyl-CoA mutase. 2-hydroxyisobutanoyl-CoA = (3S)-3-hydroxybutanoyl-CoA
- pre-alpha-onocerin synthase. (3S,22S)-2,3:22,23-diepoxysqualene = pre-alpha-onocerin
- alpha-onocerin synthase. pre-alpha-onocerin = alpha-onocerin
- 4-amino-4-deoxychorismate mutase. 4-amino-4-deoxychorismate = 4-amino-4-deoxyprephenate
- Transferred entry: 5.4.99.39 (beta-amyrin synthase)
- Transferred entry: 5.4.99.41 (lupeol synthase)

These make up enzyme class EC 5.4.99.-: Isomerases > Intramolecular transferases > Transferring other groups.
